Probable apyrase 4 (APY4, UniProt Q8H1D8)

Organism: Arabidopsis thaliana
Cofactors: Calcium
EC: 3.6.1.5

Function
Catalyzes the hydrolysis of phosphoanhydride bonds of nucleoside tri- and di-phosphates.

Reactions catalysed
Uridine 5'-diphosphate + Water => Uridine 5'-monophosphate + Phosphate
Uridine triphosphate + Adenosine triphosphate => Uridine 5'-diphosphate + Phosphate